Effect of anthocyanin on initiating apoptosis in human colon cancer line
Bioengineered Anthocyanin-Enriched Tomatoes: A Novel Approach to Colorectal Cancer Prevention. Md Suzauddula, et al. Foods. 2024 Sep;13(18). PMC11430996, F4

Effect of anthocyanin on initiating apoptosis in human colon cancer line. Black arrows indicate activation or promotion of processes. Green arrows represent the promotion of apoptosis, indicating pathways leading to cell death. Red blunt-ended lines indicate inhibition or blocking. Adopted form [165]

Candidate Homo sapiens genes, from OCR of the figure and alias matching: FAS, BID, BAX, BAD
